G-CSF

Organism: Homo sapiens
Source: NetPath / Institute of Bioinformatics

Steps (the source gives no order; links and order are inferred where one step's product is used by another):

Reaction 1: Transport
Equation: PRKCI [Nucleus] → PRKCI [plasma membrane]
References, PMID: 17133348
Next: step 2

Reaction 2: Transport
Equation: PRKCI [plasma membrane] → PRKCI [cytoplasm]
References, PMID: 17133348

Reaction 3: Binding
Participants: STAT3, STAT5B
References, PMID: 11042034

Reaction 4: Binding
Participants: STAT3, STAT5A
References, PMID: 8919032, 11042034

Reaction 5: Binding
Participants: CISH, CSF3R
References, PMID: 15470047

Reaction 6: Transport
Equation: STAT3 [cytoplasm] → STAT3 [Nucleus]
References, PMID: 15005710

Reaction 7: Binding
Participants: GRB2, CDKN1B
Location: cytoplasm
References, PMID: 16195327

Reaction 8: Binding
Participants: GRB2, SHC1
Location: cytoplasm
References, PMID: 8547634

Reaction 9: Transport
Equation: NCF1 [cytoplasm] → NCF1 [plasma membrane]
References, PMID: 16282349

Reaction 10: Binding
Participants: SOCS3, CSNK1E
Location: cytoplasm
References, PMID: 15070676

Reaction 11: Binding
Participants: CSF3R, SYK:LYN
Where:
  SYK:LYN = complex of SYK, LYN
References, PMID: 8197119

Reaction 12: Binding
Participants: CSF3R, LYN
Location: cytoplasm
References, PMID: 8197119, 9452436, 7512720

Reaction 13: Binding
Participants: INPP5D, SHC1
Location: cytoplasm
References, PMID: 9590246, 15470047

Reaction 14: Binding
Participants: GRB2, RPS6KA1
References, PMID: 8630373

Reaction 15: Binding
Participants: STAT3, STAT1
References, PMID: 7521688

Reaction 16: Binding
Participants: TEC, VAV1
Location: cytoplasm
References, PMID: 8877094

Reaction 17: Binding
Participants: GRB2, INPP5D
Location: cytoplasm
References, PMID: 8547634

Reaction 18: Binding
Participants: SYK, CSF3R
Location: cytoplasm
References, PMID: 8197119, 9452436

Reaction 19: Binding
Participants: STAT1
References, PMID: 8630373

Reaction 20: Binding
Participants: CSF3R, GRB2
Location: cytoplasm
References, PMID: 9824671, 14557262

Reaction 21: Binding
Participants: CSF3, CSF3R
Location: plasma membrane
References, PMID: 8664280, 10364174, 11468284

Reaction 22: Binding
Participants: JAK1, CSF3R
References, PMID: 9452436, 7512720

Reaction 23: Binding
Participants: STAT3, CSF3R
References, PMID: 9864153

Reaction 24: Binding
Participants: CSF3R, LCK
References, PMID: 9790917

Reaction 25: Binding
Participants: CSF3R, INPP5D
References, PMID: 15470047

Reaction 26: Transport
Equation: STAT1 [cytoplasm] → STAT1 [Nucleus]
References, PMID: 10372134

Reaction 27: Binding
Participants: STAT3
References, PMID: 8630373

Reaction 28: Binding
Participants: PTPN11, CSF3R
Location: cytoplasm
References, PMID: 9824671, 10914554

Reaction 29: Transport
Equation: MAPK3 [cytoplasm] → MAPK3 [Nucleus]
References, PMID: 19525966

Reaction 30: Binding
Participants: SHC1, CSF3R
Location: cytoplasm
References, PMID: 9824671, 14557262, 15470047

Reaction 31: Binding
Participants: GRB2, POM121
References, PMID: 8630373

Reaction 32: Binding
Participants: HCK, CSF3R
References, PMID: 9790917

Reaction 33: Binding
Participants: CSF3R, PLA2G1B
References, PMID: 14557262

Reaction 34: Binding
Participants: FTH1, CSF3R
References, PMID: 15123426

Reaction 35: Transport
Equation: MAPK1 [cytoplasm] → MAPK1 [Nucleus]
References, PMID: 19525966

Reaction 36: Binding
Participants: GRB2, GAB2
References, PMID: 14656892

Reaction 37: Binding
Participants: SYK, LYN
References, PMID: 8197119

Reaction 38: Binding
Participants: CSF3R, SOCS3
References, PMID: 12133942

Reaction 39: Binding
Participants: GRB2, PTPN11
References, PMID: 9824671

Reaction 40: Binding
Participants: CDK2, CDKN1B
Location: cytoplasm
References, PMID: 16195327

Reaction 41: Binding
Participants: GRB2, SYP
Location: cytoplasm
References, PMID: 8547634

Reaction 42: Phosphorylation
Equation: NOS3 → NOS3 {phosphorylated}

Reaction 43: Phosphorylation
Equation: JAK1 → JAK1 {phosphorylated}

Reaction 44: Phosphorylation
Equation: GSK3B → GSK3B {O-phospho-serine at 9}
Location: cytoplasm

Reaction 45: Phosphorylation
Equation: GAB2 → GAB2 {phosphorylated}
Catalyst: LYN
References, PMID: 14656892

Reaction 46: Phosphorylation
Equation: SYK → SYK {phosphorylated}
Location: cytoplasm

Reaction 47: Phosphorylation
Equation: NOTCH1 → NOTCH1 {phosphorylated}
Location: plasma membrane

Reaction 48: Phosphorylation
Equation: SYK → SYK {phosphorylated}
Catalyst: LYN
References, PMID: 10644984

Reaction 49: Phosphorylation
Equation: CSF3R → CSF3R {phosphorylated}
Catalyst: JAK2
References, PMID: 7775438

Reaction 50: Phosphorylation
Equation: GAB2 → GAB2 {phosphorylated}

Reaction 51: Phosphorylation
Equation: INPP5D → INPP5D {phosphorylated}

Reaction 52: Phosphorylation
Equation: STAT5A → STAT5A {O4'-phospho-tyrosine at 694}
Location: cytoplasm

Reaction 53: Phosphorylation
Equation: SHC1 → SHC1 {phosphorylated}
Catalyst: LYN
References, PMID: 10644984

Reaction 54: Phosphorylation
Equation: GSK3A → GSK3A {O-phospho-serine at 21}
Location: cytoplasm

Reaction 55: Phosphorylation
Equation: NCF1 → NCF1 {phosphorylated}
Location: cytoplasm
Catalyst: AKT1
References, PMID: 16282349

Reaction 56: Phosphorylation
Equation: JAK2 → JAK2 {phosphorylated}
Location: cytoplasm
Catalyst: JAK2
References, PMID: 8541539

Reaction 57: Phosphorylation
Equation: AKT1 → AKT1 {O-phospho-serine at 473}
Location: cytoplasm

Reaction 58: Phosphorylation
Equation: VAV1 → VAV1 {phosphorylated}

Reaction 59: Phosphorylation
Equation: JAK1 → JAK1 {phosphorylated}
Catalyst: JAK1
References, PMID: 7512720

Reaction 60: Phosphorylation
Equation: REL → REL {phosphorylated}
Location: cytoplasm

Reaction 61: Phosphorylation
Equation: SHC1 → SHC1 {phosphorylated}
Location: cytoplasm

Reaction 62: Phosphorylation
Equation: SOD1 → SOD1 {phosphorylated}
Location: cytoplasm

Reaction 63: Phosphorylation
Equation: HCK → HCK {phosphorylated}
Location: cytoplasm

Reaction 64: Phosphorylation
Equation: MAPK14 → MAPK14 {phosphorylated}
Location: cytoplasm

Reaction 65: Phosphorylation
Equation: CBL → CBL {phosphorylated}

Reaction 66: Phosphorylation
Equation: LYN → LYN {phosphorylated}

Reaction 67: Phosphorylation
Equation: STAT1 → STAT1 {phosphorylated}
Location: cytoplasm

Reaction 68: Phosphorylation
Equation: TEC → TEC {phosphorylated}

Reaction 69: Phosphorylation
Equation: TYK2 → TYK2 {phosphorylated}
Location: cytoplasm

Reaction 70: Phosphorylation
Equation: NOTCH2 → NOTCH2 {phosphorylated}
Location: plasma membrane

Reaction 71: Phosphorylation
Equation: BAD → BAD {phosphorylated}
Location: cytoplasm

Reaction 72: Phosphorylation
Equation: STAT3 → STAT3 {O4'-phospho-tyrosine at 705, O-phospho-serine at 727}
Location: cytoplasm

Reaction 73: Phosphorylation
Equation: JAK2 → JAK2 {phosphorylated}
Location: cytoplasm

Reaction 74: Phosphorylation
Equation: STAT5B → STAT5B {O4'-phospho-tyrosine at 699}
Location: cytoplasm

Reaction 75: Phosphorylation
Equation: MAPK1 → MAPK1 {O-phospho-threonine at 202, O4'-phospho-tyrosine at 204}
Location: cytoplasm

Reaction 76: Phosphorylation
Equation: IL3RA → IL3RA {phosphorylated}
Location: plasma membrane

Reaction 77: Phosphorylation
Equation: CSF3R → CSF3R {phosphorylated}
Catalyst: HCK
References, PMID: 9790917

Reaction 78: Phosphorylation
Equation: MAPK3 → MAPK3 {O-phospho-threonine at 202, O4'-phospho-tyrosine at 204}
Location: cytoplasm

Members (46): AKT1, BAD, CBL, CDK2, CDKN1B, CISH, CSF3, CSF3R, CSNK1E, FTH1, GAB2, GRB2, GSK3A, GSK3B, HCK, IL3RA, INPP5D, JAK1, JAK2, LCK, LYN, MAPK1, MAPK14, MAPK3, NCF1, NOS3, NOTCH1, NOTCH2, PLA2G1B, POM121, PRKCI, PTPN11, REL, RPS6KA1, SHC1, SOCS3, SOD1, STAT1, STAT3, STAT5A, STAT5B, SYK, SYP, TEC, TYK2, VAV1